# nirBDC-cysG

Organism: Escherichia coli K-12 MG1655
Source: RegulonDB 14.5
Location: 3494011-3499201, forward strand
Promoter sequences: the transcription start is the capital letter

Genes in order:
1. nirB (b3365): nitrite reductase (NADH) large subunit
2. nirD (b3366): nitrite reductase (NADH) small subunit
3. nirC (b3367): nitrite transporter NirC
4. cysG (b3368): siroheme synthase

Transcription units:
- cysG, from promoter cysGp1 (sigma70), start -74 from cysG, sequence tgggtaatactttatcaggtgccgtattcatgggattgggttattggtatgctacgccgaAagcgaatcgtccggttgcgg. Weak evidence, PMID 2200673.
- cysG, from promoter cysGp2, start -35 from cysG, sequence gttattggtatgctacgccgaaagcgaatcgtccggttgcggacaaatttaatcaaactgAaacggctgccggttaattac. Strong evidence, PMID 2200673.
- nirB, nirD, nirC, cysG, from promoter nirBp (sigma70), start -24 from nirB, sequence ataaaggtgaatttgatttacatcaataagcggggttgctgaatcgttaaggtaggcggtAatagaaaagaaatcgaggca; activated by NarP-phosphorylated, NarL-phosphorylated, FNR, IHF; repressed by CRP-cyclic-AMP, Fis, H-NS, IHF, Cra. Unrated evidence, PMID 1435259, 2200673, 31964733, 18757534.
